ModelSEED model template for human. Each reaction is followed by the functional roles that bring it into a model.

ATP + 4-Amino-5-phosphomethyl-2-methylpyrimidine <=> ADP + 4-Amino-2-methyl-5-diphosphomethylpyrimidine (rxn03108; conditional)
  requires: Hydroxymethylpyrimidine phosphate kinase ThiD (EC 2.7.4.7) OR phosphomethylpyrimidine kinase (EC 2.7.4.7)
ATP + Toxopyrimidine <=> ADP + H+ + 4-Amino-5-phosphomethyl-2-methylpyrimidine (rxn02484; conditional)
  requires: Hydroxymethylpyrimidine phosphate kinase ThiD (EC 2.7.4.7)
L-Cysteine + C15811 <=> L-Alanine + C15812 (rxn07292; conditional)
  requires: Cysteine desulfurase, mitochondrial precursor (EC 2.8.1.7)
Glycine => 2 H+ + Iminoglycine (rxn07295; conditional)
  requires: Glycine oxidase ThiO (EC 1.4.3.19)
2-[(2R,5Z)-2-Carboxy-4-methylthiazol-5(2H)-ylidene]ethyl phosphate => 2-(2-Carboxy-4-methylthiazol-5-yl)ethyl phosphate (rxn16823; gapfilling)
2 H+ + 4-Amino-2-methyl-5-diphosphomethylpyrimidine + 2-(2-Carboxy-4-methylthiazol-5-yl)ethyl phosphate => CO2 + PPi + Thiamine phosphate (rxn23042; gapfilling)
ATP + H+ + Thiamine phosphate <=> ADP + TPP (rxn00438; conditional)
  requires: Thiamine-monophosphate kinase (EC 2.7.4.16)
H2O + TPP <=> Phosphate + 2 H+ + Thiamine phosphate (rxn00436; conditional)
ATP + Thiamin <=> ADP + H+ + Thiamine phosphate (rxn01538; conditional)
  requires: Thiamine kinase (EC 2.7.1.89)
O2 + Thiamin <=> H2O2 + Thiamine aldehyde (rxn00026; conditional)
  requires: thiamine oxidase (EC 1.1.3.23)
H2O + O2 + Thiamine aldehyde <=> H2O2 + H+ + Thiamin acetic acid (rxn00052; conditional)
  requires: thiamine oxidase (EC 1.1.3.23)
S-Adenosyl-L-methionine + AIR <=> Formate + L-Methionine + 2 H+ + CO + 4-Amino-5-phosphomethyl-2-methylpyrimidine + 5'-Deoxyadenosine (rxn20643; gapfilling)
O2 + Glycine => H2O2 + Iminoglycine (rxn23045; gapfilling)
ATP + TPP <=> ADP + Thiamin triphosphate (rxn00437; conditional)
  requires: thiamine diphosphokinase (EC 2.7.6.2)
H2O + Thiamin triphosphate <=> Phosphate + TPP + H+ (rxn00439; conditional)
ATP + Thiamin <=> AMP + TPP (rxn00440; conditional)
  requires: Thiamin pyrophosphokinase (EC 2.7.6.2) OR thiamine diphosphokinase (EC 2.7.6.2)
H2O + Thiamin => H+ + Toxopyrimidine + 4-Methyl-5--2-hydroxyethyl-thiazole (rxn01537; conditional)
  requires: Thiaminase II (EC 3.5.99.2) involved in salvage of thiamin pyrimidine moiety
ATP + 4-Methyl-5--2-hydroxyethyl-thiazole <=> ADP + H+ + 4-Methyl-5--2-phosphoethyl-thiazole (rxn03075; conditional)
  requires: Hydroxyethylthiazole kinase (EC 2.7.1.50)
H+ + 4-Methyl-5--2-phosphoethyl-thiazole + 4-Amino-2-methyl-5-diphosphomethylpyrimidine <=> PPi + Thiamine phosphate (rxn02305; conditional)
  requires: Thiamin-phosphate synthase ThiN (EC 2.5.1.3) OR Thiamin-phosphate pyrophosphorylase (EC 2.5.1.3) OR thiamine-phosphate diphosphorylase (EC 2.5.1.3)
H2O + Thiamine phosphate => Phosphate + Thiamin (rxn01539; conditional)
Thiamin + Pyridine <=> Heteropyrithiamine + 4-Methyl-5--2-hydroxyethyl-thiazole (rxn02055; conditional)

Name of this pathway: Thiamine metabolism